Pathway figure: Emerging roles of Hippo-YAP signaling in the modulation of innate anti-tumor immunity
Paper: The Hippo Pathway in Innate Anti-microbial Immunity and Anti-tumor Immunity. Qian Zhang, et al. Front Immunol. 2020;11:1473. PMC7417304, F4
Candidate Homo sapiens genes, from OCR of the figure and alias matching: LATS1, CSF1, IL4, IL13, MYD88

Caption: The emerging roles of Hippo-YAP signaling in the modulation of innate anti-tumor immunity. The Hippo pathway maneuvers anti-tumor immune responses and tumorigenesis via regulating the production of type I IFNs and the infiltration, polarization, and maturation of innate immune cells.
